Hypoglycemic and hypolipidemic effects of blueberry anthocyanins by AMPK activation: In vitro and in vivo studies
Hypoglycemic and hypolipidemic effects of blueberry anthocyanins by AMPK activation: In vitro and in vivo studies. Daniela D. Herrera-Balandrano, et al. Redox Biol. 2021 Oct;46:102100. PMC8379492, F9

Schematic of TLR4 signaling cascades. Blueberry anthocyanins (Mv, Mv-3-glc, Mv-3-gal, and BAE) regulated glucose and lipid metabolism by activation AMPK signal pathway. Activation of AMPK signal transduction through ROS inhibition leads to lower blood glucose and blood lipids (TG and TCH) through reducing glucogenesis (GS, G6Pase, PEPCK, PGC1α, and FOXO1), glucose transporter (GLUT2), and lipogenesis (ACC, HMGCR, and SREBP-1), as well as enhancing glycogenolysis (GSK3β) and lipolysis (HSL).

Candidate Homo sapiens genes, from OCR of the figure and alias matching: FOXO1, HMGCR, TG
Candidate Mus musculus genes, from OCR of the figure and alias matching: Foxo1, oh, gs, Gs, Hmgcr, Acc, Tg
